# Bromobenzene-2,3-oxide <=> 2-Bromophenol
KEGG reaction R07074

Equation
Bromobenzene-2,3-oxide <=> 2-Bromophenol

Compounds
* Bromobenzene-2,3-oxide (C14840, C6H5BrO)
* 2-Bromophenol (C14841, C6H5BrO)

Substrate-product pairs
* Bromobenzene-2,3-oxide / 2-Bromophenol (RC01763)

Pathways
* Metabolism of xenobiotics by cytochrome P450 (map00980)
